Organism: Bos taurus
Type: enzyme
General function: Involved in actin filament binding

Associated metabolites:
Calcium

Protein: Alpha-actinin 1 (gene ACTN1, UniProt A4ZZF8, BMDBP02787)